Pathway figure: Tryptophan (Trp) metabolism through the kynurenine (KYN) pathway: balancing neuroprotection and neurotoxicity in depression
Paper: Harnessing Dietary Tryptophan: Bridging the Gap Between Neurobiology and Psychiatry in Depression Management. Amanda Chabrour Chehadi, et al. Int J Mol Sci. 2026 Jan;27(1). PMC12787022, F2
Automatic matches of the figure's words to Homo sapiens gene names (unchecked): IDO1, SOD1, SOD2, SOD3, IFNB1, IRF6, DLX3, TDO2, KMO, IL4, IL10, IFNA1, TNF

Caption: Tryptophan (Trp) metabolism through the kynurenine (KYN) pathway: balancing neuroprotection and neurotoxicity in depression. This figure illustrates how immune-mediated activation of the KYN pathway disrupts Trp metabolism, linking inflammation with depression-related neuropathology. The stress hormone cortisol stimulates tryptophan 2,3-dioxygenase (TDO). Pro-inflammatory cytokines [interferon (IFN)-alpha (α), IFN-beta (β), IFN-gamma (γ), tumor necrosis factor alpha (TNF-α)] and lipopolysaccharide (LPS) induce indoleamine 2,3-dioxygenases (IDOs), diverting Trp away from serotonin (5-HT) synthesis toward KYN production. In contrast, anti-inflammatory cytokines [interleukin (IL)-4, IL-10] and superoxide dismutase (SOD) counteract this process. Oxygen molecule (O2), IFN-β, IFN-γ, and TNF-α stimulate and IL-4, IL-10, and SOD suppress kynurenine 3-monooxygenase (KMO). Furthermore, IDOs, TDO, and KMO activities are influenced by positive and negative feedback loops. Peripheral KYN crosses the blood–brain barrier, where it undergoes two competing fates: (i) conversion into kynurenic acid (KYNA), a putative neuroprotective N-Methyl-D-Aspartate (NMDA) receptor antagonist with putative antioxidant properties, or (ii) metabolism into 3-hydroxykynurenine (3-HK) and quinolinic acid (QA), which promotes reactive oxygen species (ROS), NMDA receptor overstimulation, mitochondrial dysfunction, and neuronal apoptosis, ultimately leading to neurodegeneration. The dashed inhibitory arrow indicates that enhanced KYN metabolism reduces 5-HT and melatonin synthesis, impairing neurotransmission and neuroprotection. The balance between KYNA and QA determines whether the KYN pathway promotes resilience or vulnerability to depression. Abbreviations: ↑, Increase
